MNXR114757: 4-methylpentanoyl-CoA:(R)-2-hydroxy-4-methylpentanoate CoA-transferase

Reaction: (2R)-hydroxy-4-methylpentanoate (MNXM1106763) + 4-methylpentanoyl-CoA (MNXM149082) = (R)-2-hydroxy-4-methylpentanoyl-CoA (MNXM31550) + 4-methylpentanoate (MNXM57849)
Mass and charge balanced.
Compounds:
- (2R)-hydroxy-4-methylpentanoate (MNXM1106763; chebi:55535), C6H11O3, charge -1, SMILES CC(C)C[C@@H](O)C(=O)[O-]
- 4-methylpentanoyl-CoA (MNXM149082; chebi:131445), C27H42N7O17P3S, charge -4, SMILES CC(C)CCC(=O)SCCNC(=O)CCNC(=O)[C@H](O)C(C)(C)COP(=O)([O-])OP(=O)([O-])OC[C@H]1O[C@@H](N2C=NC3=C2N=CN=C3N)[C@H](O)[C@@H]1OP(=O)([O-])[O-]
- (R)-2-hydroxy-4-methylpentanoyl-CoA (MNXM31550; chebi:87119), C27H42N7O18P3S, charge -4, SMILES CC(C)C[C@@H](O)C(=O)SCCNC(=O)CCNC(=O)[C@H](O)C(C)(C)COP(=O)([O-])OP(=O)([O-])OC[C@H]1O[C@@H](N2C=NC3=C2N=CN=C3N)[C@H](O)[C@@H]1OP(=O)([O-])[O-]
- 4-methylpentanoate (MNXM57849; chebi:74904), C6H11O2, charge -1, SMILES CC(C)CCC(=O)[O-]
EC numbers: 2.8.3.24 ((R)-2-hydroxy-4-methylpentanoate CoA-transferase)

The same reaction in each source database:
- KEGG R11462 (4-methylpentanoyl-CoA:(R)-2-hydroxy-4-methylpentanoate CoA-transferase): Isocaproyl-CoA + (R)-2-Hydroxyisocaproate <=> Isocaproate + (R)-2-Hydroxyisocaproyl-CoA
- MetaCyc RXN-16246: 4-methylpentanoyl-CoA + (R)-2-hydroxy-4-methylpentanoate => 4-methylpentanoate + (R)-2-hydroxy-4-methylpentanoyl-CoA
- Rhea 49440: 4-methylpentanoyl-CoA + (2R)-hydroxy-4-methylpentanoate = (R)-2-hydroxy-4-methylpentanoyl-CoA + 4-methylpentanoate
- ModelSEED rxn42773: D-2-Hydroxyisocaproate + 4-methylpentanoyl-CoA = (R)-2-hydroxyisocaproyl-CoA + 4-methylpentanoate
- VMH ICCOAR2HICCOAT: Isocaproyl-CoA + (R)-2-Hydroxyisocaproate => (R)-2-Hydroxyisocaproyl-CoA + Isocaproate
